beta-Tocopherol (cpd09851) in ModelSEED biochemistry

formula C28H48O2, charge 0, mass 416.0; SMILES Cc1cc(O)c(C)c2c1O[C@](C)(CCC[C@H](C)CCC[C@H](C)CCCC(C)C)CC2; InChIKey WGVKWNUPNGFDFJ-DQCZWYHMSA-N

Synonyms: (2R)-2,5,8-trimethyl-2-[(4R,8R)-4,8,12-trimethyltridecyl]-3,4-dihydro-2H-1-benzopyran-6-ol; (2R)-2,5,8-trimethyl-2-[(4R,8R)-4,8,12-trimethyltridecyl]-3,4-dihydro-2H-chromen-6-ol; (2R)-3,4-dihydro-2,5,8-trimethyl-2-[(4R,8R)-4,8,12-trimethyltridecyl]-2H-1-benzopyran-6-ol; (2R,4'R,8'R)-beta-tocopherol; (R,R,R)-beta-tocopherol; 5,8-dimethyltocol; RRR-beta-tocopherol

KEGG C14152; MetaCyc BETA-TOCOPHEROL; ChEBI 47771; BiGG bvite

Formed in:
- S-Adenosyl-L-methionine + delta-Tocopherol => S-Adenosyl-homocysteine + H+ + beta-Tocopherol (rxn07335, EC 2.1.1.95)
- beta-Tocopherol [inside] <=> beta-Tocopherol [outside] (rxn32366)
- Pyruvate + 2 H+ + 2,3-Dimethyl-5-phytylquinol => L-Lactate + beta-Tocopherol (rxn38891)
Consumed in:
- beta-Tocopherol <=> Vitamin E (rxn07339)
- S-Adenosyl-L-methionine + beta-Tocopherol <=> S-Adenosyl-homocysteine + H+ + Vitamin E (rxn34613)
- NADPH + beta-Tocopherol <=> NADP + H+ + 2,3-Dimethyl-5-phytylquinol (rxn36786, EC 1.6.5.2)
- NADH + beta-Tocopherol <=> NAD + H+ + 2,3-Dimethyl-5-phytylquinol (rxn36787, EC 1.6.5.2)
- S-Dihydroorotate + beta-Tocopherol <=> 2 H+ + Orotate + 2,3-Dimethyl-5-phytylquinol (rxn38869, EC 1.3.5.2)